Reaction: CTP:molybdenum cofactor cytidylyltransferase
KEGG reaction R11582

## Equation
Molybdoenzyme molybdenum cofactor + CTP <=> Cytidylyl molybdenum cofactor + Diphosphate

## Compounds
  Diphosphate (C00013, H4P2O7)
  CTP (C00063, C9H16N3O14P3)
  Molybdoenzyme molybdenum cofactor (C18237, C10H12MoN5O8PS2)
  Cytidylyl molybdenum cofactor (C21485, C19H24MoN8O15P2S2)

## Substrate-product pairs
  Molybdoenzyme molybdenum cofactor / Cytidylyl molybdenum cofactor (RC00002)

## Pathways
  Folate biosynthesis (map00790)
  Metabolic pathways (map01100)

## Enzymes
  molybdenum cofactor cytidylyltransferase (EC 2.7.7.76)

## Orthologs
  molybdenum cofactor cytidylyltransferase (mocA, K07141): E. coli mocA
